3alpha,7alpha,12alpha-trihydroxy-5beta-cholestan-26-al (Homo sapiens): relations recorded in Recon X
These relations were computed from reaction records, so a cited paper may support only one of the underlying steps.

3alpha,7alpha,12alpha-trihydroxy-5beta-cholestan-26-al is produced from 3alpha,7alpha-dihydroxy-5beta-cholest-24-enoyl-CoA [PMID 1591235, 6338006]; 5beta-cholestane-3alpha,7alpha,12alpha,26-tetrol [PMID 1708392, 9660774].
3alpha,7alpha,12alpha-trihydroxy-5beta-cholestan-26-al is used to produce 3alpha,7alpha,12alpha-trihydroxy-5beta-cholestan-26-oic acid [PMID 1591235, 1708392, 5723340, 5914340, 9660774].